Organism: Arabidopsis thaliana
Source: AGRIS AtRegNet

Targets (2):
- PHB (AT2G34710), Homeobox-leucine zipper family protein / lipid-binding START domain-containing protein: direct, Taylor-Teeples et al. 2014, PMID 25533953
- REV (AT5G60690), Homeobox-leucine zipper family protein / lipid-binding START domain-containing protein: direct, Taylor-Teeples et al. 2014, PMID 25533953

Regulon: NF-YB2 regulon
Regulator gene: AT5G47640, nuclear factor Y, subunit B2
